Snhg12 targets miR-199a-5p to regulate osteogenic differentiation of TDSCs via the Fzd4/Wnt/Beta-catenin pathway
Snhg12 targets miR-199a-5p to regulate osteogenic differentiation of TDSCs via the Fzd4/Wnt/β-catenin pathway. Xinyue Li, et al. RNA Biol. 2025 Jun 24;22(1). PMC12710899, F5

Snhg12 targets miR-199a-5p to regulate osteogenic differentiation of TDSCs via the Fzd4/Wnt/β-catenin pathway

Automatic matches of the figure's words to Homo sapiens gene names (unchecked): FZD4, SNHG12, AGO2, CTNNB1, RUNX2
